Src (MGI:MGI:98397)
GO-CAM causal activity model. Organism: Mus musculus.

Annotated activities:
- Src has kinase activity [PMID 12808090]
- Src acts causally upstream of or within positive regulation of podosome assembly [PMID 24127566]
- Src acts causally upstream of or within oogenesis [PMID 16007215]
- Src acts causally upstream of or within cellular response to transforming growth factor beta stimulus [PMID 21829547]
- Src acts causally upstream of or within forebrain development (results in development of cerebral cortex) [PMID 16162939]
- Src acts causally upstream of or within positive regulation of platelet-derived growth factor receptor-beta signaling pathway [PMID 23651497]
- Src acts causally upstream of or within cellular response to platelet-derived growth factor stimulus [PMID 17623777]
- Src acts causally upstream of or within protein phosphorylation (occurs in T cell) [PMID 15937334]
- Src acts causally upstream of or within cellular response to fluid shear stress [PMID 24841674]
- Src acts causally upstream of or within cellular response to hydrogen peroxide [PMID 23651497]
- Src acts causally upstream of or within bone resorption [PMID 19448635]
- Src acts in lactation [PMID 25043309]
- Src acts causally upstream of or within cell migration (occurs in collecting duct) [PMID 15292044]
- Src acts causally upstream of or within uterus development (results in development of uterus) [PMID 16007215]
- Src acts causally upstream of or within positive regulation of peptidyl-tyrosine phosphorylation (input Ctnnd1) [PMID 17344476]
- Src acts causally upstream of or within regulation of protein binding [PMID 22027834]
- Src acts causally upstream of or within regulation of intracellular estrogen receptor signaling pathway [PMID 16007215]
- Src acts causally upstream of or within cellular response to reactive oxygen species [PMID 24190966]
- Src acts causally upstream of or within osteoclast development [PMID 23526378]
- Src acts causally upstream of or within branching involved in mammary gland duct morphogenesis [PMID 16007215]
- Src acts causally upstream of or within cell migration (occurs in renal proximal tubule) [PMID 15292044]
- Src acts causally upstream of or within positive regulation of protein processing (input Glis2) [PMID 17344476]
- Src acts causally upstream of or within intracellular signal transduction (occurs in osteoclast) [PMID 23526378]
- Src acts causally upstream of or within positive regulation of canonical Wnt signaling pathway [PMID 19920076]
- Src acts causally upstream of or within protein phosphorylation [PMID 27994061]
- Src acts causally upstream of or within positive regulation of protein localization to nucleus (input Ctnnd1) [PMID 17344476]
- Src acts causally upstream of or within regulation of cell projection assembly [PMID 11864995]
- Src acts causally upstream of or within substrate adhesion-dependent cell spreading [PMID 11864995]
- Src acts causally upstream of or within peptidyl-tyrosine phosphorylation [PMID 12526740]
- Src acts causally upstream of or within odontogenesis [PMID 23174213]
- Src has protein binding; input Kit [PMID 20847314]
- Src has protein binding; input Aatk [PMID 18691334]
- Src has protein binding; input Cav3 [PMID 14600260]
- Src has protein binding [PMID 24190966, PMID 25043309]
- Src has protein binding; input Ptk2b [PMID 11274221]
- Src has protein binding; input Ccpg1 [PMID 17000758]
- Src has protein binding; input Arhgef5 [PMID 21525037]
- Src has protein binding; input Enah [PMID 8861907]
- Src has protein binding; input Grid2ip [PMID 11826110]
- Src has protein binding; input Egfr [PMID 11274221]
- Src has protein binding; input Dvl2 [PMID 19920076]
- Src has protein domain specific binding; input Sh3bp2 [PMID 8438166]
- Src has protein kinase activity [PMID 11274221]
- Src has protein kinase activity; input Dvl2 [PMID 19920076]
- Src has protein kinase activity; input Fcgr2b; occurs in macrophage [PMID 23100514]
- Src has protein tyrosine kinase activity; part of peptidyl-tyrosine phosphorylation (input PR:000059599; output PR:000059598) [PMID 27505886]
- Src has protein tyrosine kinase activity [PMID 14636584]
Other statements:
- Src (active in plasma membrane (part of luminal epithelial cell of mammary gland)) [PMID 25043309]
- Src (located in actin filament) [PMID 17623777]
- Src (located in nucleus) [PMID 24841674]
- Src (located in perinuclear region of cytoplasm) [PMID 17623777]
- Src (located in plasma membrane) [PMID 21525037]
- Src (located in podosome (part of fibroblast)) [PMID 17893324]
- Src (located in ruffle membrane) [PMID 17623777]